# cd63
Organism: Homo sapiens
Source: HPMR, functional category of intercellular communication
Parent category: receptor

Members (5):
- CD63, TSPAN10, TSPAN15, TSPAN6, TSPAN7